Glycosphingolipid metabolism

Organism: Homo sapiens
Source: Reactome R-HSA-1660662; GO: glycosphingolipid metabolic process (GO:0006687)

The steps involved in the synthesis and degradation of glycosphingolipids (sphingolipids with one or more sugars attached) are annotated here (the topic is reviewed by Gault et al. 2010; Sandhoff & Sandhoff, 2018; Sandhoff et al, 2018).
PMID: 29802621, 29747811, 20919643

Parent pathway: Sphingolipid metabolism
Contains the pathways:
- Glycosphingolipid catabolism
- Glycosphingolipid biosynthesis

Genes (sub-pathways included) (58): A4GALT, ARSA, ARSB, ARSD, ARSF, ARSG, ARSH, ARSI, ARSJ, ARSK, ARSL, ASAH1, ASAH2, B3GALNT1, B3GALT4, B3GNT5, B4GALNT1, B4GALT5, B4GALT6, CERK, CTSA, ENPP7, FUT1, FUT2, GAL3ST1, GALC, GBA1, GBA2, GBA3, GLA, GLB1, GLB1L, GLB1L2, GLB1L3, GM2A, HEXA, HEXB, M6PR, NEU1, NEU2, NEU3, NEU4, PSAP, SMPD1, SMPD2, SMPD3, SMPD4, ST3GAL2, ST3GAL3, ST3GAL5, ST6GALNAC5, ST6GALNAC6, ST8SIA5, STS, SUMF1, SUMF2, UGCG, UGT8